Text mining of the figure suggests these Homo sapiens genes: SCFV, CD28, IL2RB, STAT3

Caption: Representative strategies to optimize cytoplasmic signaling of CD28ζ CAR. (A) By mutating the two membrane-distal ITAMs while keeping the membrane-proximal ITAM intact (1XX), the cytotoxicity and persistence of CARs can be balanced to improve therapeutic functions. (B) Small molecule-induced SHP1 phosphatase binding can tune down the basal phosphorylation level of CD28ζ CAR and reduce its antigen-dependent response. (C) Incorporation of signaling modules from cytokine receptor (signal 3) specifically activates the JAK-STAT pathway and improves the persistence and anti-tumor effect of CD28ζ CAR. (D) CAR signaling can be optimized through direct manipulation of transcription factors. NR4A knockout or c-Jun over-expression can counteract the exhaustion of CAR-T cells and improve their anti-tumor efficacy.
Paper: Engineering Cytoplasmic Signaling of CD28ζ CARs for Improved Therapeutic Functions. Xianhui Meng, et al. Front Immunol. 2020;11:1046. PMC7318076, Figure 2
Pathway figure: Representative strategies to optimize cytoplasmic signaling of CD28ζ CAR
